Regulon: glpP regulon
Species: Bacillus subtilis 168
Database: CoryneRegNet 7
Regulator gene: BSU_09270, sn-glycerol-3-phosphate responding transcription antiterminator

Targets (3):
- glpD (BSU_09300), sn-glycerol-3-phosphate oxidase (FAD-dependent): site GGTCCTGAGATGAGGAGAGACC, experimental (DBTBS), PMID 4368746, 182672, 1809833, 1479885, 8825777, 9493382
Operon starting at BSU_09280
  - glpF (BSU_09280), glycerol permease: site TGTGATGGAGAACTCGGAGACCA, experimental (DBTBS), PMID 8436953
Operon starting at BSU_02140
  - glpT (BSU_02140), sn-glycerol-3-phosphate permease: site TTGGATGGAGATGAGGAGAGCCA, experimental (DBTBS), PMID 8012593
